GlcT-1, Ceramide glucosyltransferase (Drosophila melanogaster)
============================================================

Lipid-related gene in the LIPID MAPS Proteome Database (LMP008952). Gene ID 37516. UniProt Q9W297.

Synonyms: CG6437; DGlcT-1; Dmel\CG6437; GlcT
Map Location: 58B3-58B3
GO function: ceramide glucosyltransferase activity (IDA)
GO process: metabolic process (IDA); negative regulation of apoptotic process (IMP)
GO component: endoplasmic reticulum membrane (IDA); Golgi membrane (IDA)
Domains: Ceramide glucosyltransferase; Nucleotide-diphospho-sugar transferases